Organism: Arabidopsis thaliana
Source: AraCyc 15.0

Reactions in order:
1. 3 4-coumaroyl-CoA + spermidine => 3 H+ + tricoumaroyl spermidine + 3 coenzyme A (EC 2.3.1.M34)
   enzyme: spermidine:4-coumaroyl-CoA N-acyltransferase, encoded by AT2G19070.1; evidence: experimental, PMID 19077165
2. tricoumaroyl spermidine + 3 reduced electron acceptor + 3 oxygen => tricaffeoyl spermidine + 3 oxidized electron acceptor + 3 H2O (EC 1.14.99)
   enzyme: tricoumaroyl spermidine hydroxylase, encoded by AT1G74540.1; evidence: experimental, PMID 19762055, 19779199
   enzyme: tricoumaroylspermidine meta-hydroxylase, encoded by CYP98A9 (AT1G74550.1); evidence: experimental, PMID 19779199
3. 3 trans-caffeoyl-CoA + spermidine => 3 H+ + 3 coenzyme A + tricaffeoyl spermidine (EC 2.3.1.M34)
   enzyme: spermidine:caffeoyl-CoA N-acyltransferase, encoded by AT2G19070.1; evidence: experimental, PMID 19077165
4. 3 S-adenosyl-L-methionine + tricaffeoyl spermidine => 3 H+ + triferuloyl spermidine + 3 S-adenosyl-L-homocysteine (EC 2.1.1)
   enzyme: tricaffeoyl spermidine O-methyltransferase, encoded by AT1G24735.2, AT1G67980.1; evidence: computational
   enzyme: tricaffeoyl spermidine O-methyltransferase, encoded by AT1G67990.1; evidence: experimental, PMID 19077165
   follows step 2
5. 3 feruloyl-CoA + spermidine => 3 H+ + 3 coenzyme A + triferuloyl spermidine (EC 2.3.1.M34)
   enzyme: spermidine:feruloyl-CoA N-acyltransferase, encoded by AT2G19070.1; evidence: experimental, PMID 19077165
6. triferuloyl spermidine + 3 oxygen + 3 reduced electron acceptor => trihydroxyferuloyl spermidine + 3 H2O + 3 oxidized electron acceptor (EC 1.14.99)
   enzyme: triferuloyl spermidine hydroxylase, encoded by AT1G74540.1; evidence: experimental, PMID 19762055, 19779199
   follows step 4
7. S-adenosyl-L-methionine + trihydroxyferuloyl spermidine => H+ + dihydroxyferuloyl-sinapoyl spermidine + S-adenosyl-L-homocysteine (EC 2.1.1)
   enzyme: trihydroxyferuloyl spermidine O-methyltransferase, encoded by AT1G67990.1; evidence: experimental, PMID 19077165
   enzyme: trihydroxyferuloyl spermidine O-methyltransferase, encoded by AT1G67980.1, AT1G24735.2; evidence: computational

Genes (6): SHT, CYP98A8, CYP98A9, AT1G24735, TSM1, CCOAMT

Pathway name: spermidine hydroxycinnamic acid conjugates biosynthesis

Identifier: PWY-6442
Synonyms: spermidine phenylpropanoid conjugates biosynthesis; polyamine conjugates biosynthesis
Pathway class: Nitrogen-Containing Secondary Compound Biosynthesis
Evidence: experimental
References: PMID 19077165, 19762055

Summary:
Polyamine hydroxycinnamic acid conjugates (polyamine phenylpropanoid conjugates) belong to the larger group of hydroxycinnamic acid amides. Polyamine conjugates have been identified in flowers of many plant species. Their exact role has not been proved. They may offer pollen grains protection against environmental stresses such as UV irradiation as well as pathogen attack. The accumulation of polyamine conjugates in pollen has also been associated with fertility. Dihydroxyferuloyl-sinapoyl spermidine is the predominant polyamine conjugate found in Arabidopsis flowers buds [PMID 19077165]. The biosynthetic pathway leading to this spermidine conjugate has only been proposed recently. Biochemical and genetic data demonstrated the involvement of a spermidine hydroxycinnamoyl transferase (SHT), an O-methyltransferase (TSM1), and a cytochrome P450 monooxygenase (CYP98A8). Similar gene expression profiles were found for SHT, TSM1 and CYP98A8.
